GNAL
Organism: Homo sapiens
Identifier: P38405
Protein name: Guanine nucleotide-binding protein G(olf) subunit alpha

Regulation collected from pathway and interaction resources:
- ADORA2A (Adenosine receptor A2a) activates GNAL [KEGG, SIGNOR, Wang; PMID 31160049]
- ADORA2B (Adenosine receptor A2b) activates GNAL [SIGNOR, Wang; PMID 31160049]
- ADRA1A (Alpha-1A adrenergic receptor) activates GNAL [SIGNOR; PMID 31160049]
- ADRA1B (Alpha-1B adrenergic receptor) activates GNAL [SIGNOR; PMID 31160049]
- ADRA1D (Alpha-1D adrenergic receptor) activates GNAL [SIGNOR; PMID 31160049]
- ADRB1 (Beta-1 adrenergic receptor) activates GNAL [SIGNOR, Wang; PMID 31160049]
- ADRB2 (Beta-2 adrenergic receptor) activates GNAL [SIGNOR, Wang; PMID 31160049]
- ADRB3 (Beta-3 adrenergic receptor) activates GNAL [SIGNOR, Wang; PMID 31160049]
- AVPR1A (Vasopressin V1a receptor) activates GNAL [SIGNOR; PMID 31160049]
- AVPR1B (Vasopressin V1b receptor) activates GNAL [SIGNOR; PMID 31160049]
- AVPR2 (Vasopressin V2 receptor) activates GNAL [SIGNOR; PMID 31160049]
- BDKRB1 (B1 bradykinin receptor) activates GNAL [SIGNOR; PMID 31160049]
- CCKAR (Cholecystokinin receptor type A) activates GNAL [SIGNOR; PMID 31160049]
- CCKBR (Gastrin/cholecystokinin type B receptor) activates GNAL [SIGNOR; PMID 31160049]
- DRD1 (Dopamine receptor D1) activates GNAL [KEGG, SIGNOR, Wang; PMID 31160049]
- DRD5 (Dopamine receptor D5) activates GNAL [KEGG, SIGNOR, Wang; PMID 31160049]
- EDNRA (Endothelin-1 receptor) activates GNAL [SIGNOR, Wang; PMID 31160049]
- EDNRB (Endothelin receptor type B) activates GNAL [SIGNOR; PMID 31160049]
- F2RL2 (Proteinase-activated receptor 3) activates GNAL [SIGNOR; PMID 31160049]
- F2RL3 (Proteinase-activated receptor 4) activates GNAL [SIGNOR; PMID 31160049]
- FFAR1 (Free fatty acid receptor 1) activates GNAL [SIGNOR; PMID 31160049]
- FFAR2 (Free fatty acid receptor 2) activates GNAL [SIGNOR; PMID 31160049]
- FFAR4 (Free fatty acid receptor 4) activates GNAL [SIGNOR; PMID 31160049]
- GHSR (Growth hormone secretagogue receptor type 1) activates GNAL [SIGNOR; PMID 31160049]
- GNRHR (Gonadotropin-releasing hormone receptor) activates GNAL [SIGNOR; PMID 31160049]
- GPR119 (Glucose-dependent insulinotropic receptor) activates GNAL [SIGNOR; PMID 31160049]
- GPR132 (Probable G protein-coupled receptor 132) activates GNAL [SIGNOR; PMID 31160049]
- GPR174 (Probable G protein-coupled receptor 174) activates GNAL [SIGNOR; PMID 31160049]
- GRPR (Gastrin-releasing peptide receptor) activates GNAL [SIGNOR; PMID 31160049]
- HRH1 (Histamine H1 receptor) activates GNAL [SIGNOR; PMID 31160049]
- HRH2 (Histamine H2 receptor) activates GNAL [SIGNOR, Wang; PMID 31160049]
- HTR4 (5-hydroxytryptamine receptor 4) activates GNAL [SIGNOR, Wang; PMID 31160049]
- HTR6 (5-hydroxytryptamine receptor 6) activates GNAL [SIGNOR, Wang; PMID 31160049]
- HTR7 (5-hydroxytryptamine receptor 7) activates GNAL [SIGNOR, Wang; PMID 31160049]
- LPAR2 (Lysophosphatidic acid receptor 2) activates GNAL [SIGNOR; PMID 31160049]
- LPAR3 (Lysophosphatidic acid receptor 3) activates GNAL [SIGNOR; PMID 31160049]
- LPAR4 (Lysophosphatidic acid receptor 4) activates GNAL [SIGNOR, Wang; PMID 31160049]
- MC3R (Melanocortin receptor 3) activates GNAL [SIGNOR; PMID 31160049]
- MC4R (Melanocortin receptor 4) activates GNAL [SIGNOR; PMID 31160049]
- MC5R (Melanocortin receptor 5) activates GNAL [SIGNOR; PMID 31160049]
- MCHR1 (Melanin-concentrating hormone receptor 1) activates GNAL [SIGNOR; PMID 31160049]
- MCHR2 (Melanin-concentrating hormone receptor 2) activates GNAL [SIGNOR; PMID 31160049]
- MRGPRX1 (Mas-related G protein-coupled receptor member X1) activates GNAL [SIGNOR; PMID 31160049]
- MRGPRX2 (Mas-related G protein-coupled receptor member X2) activates GNAL [SIGNOR; PMID 31160049]
- NMBR (Neuromedin-B receptor) activates GNAL [SIGNOR; PMID 31160049]
- OXGR1 (2-oxoglutarate receptor 1) activates GNAL [SIGNOR; PMID 31160049]
- OXTR (Oxytocin receptor) activates GNAL [SIGNOR; PMID 31160049]
- P2RY1 (P2Y purinoceptor 1) activates GNAL [SIGNOR; PMID 31160049]
- P2RY11 (P2Y purinoceptor 11) activates GNAL [SIGNOR; PMID 31160049]
- P2RY2 (P2Y purinoceptor 2) activates GNAL [SIGNOR; PMID 31160049]
- P2RY6 (P2Y purinoceptor 6) activates GNAL [SIGNOR; PMID 31160049]
- PTAFR (Platelet-activating factor receptor) activates GNAL [SIGNOR; PMID 31160049]
- PTGDR (Prostaglandin D2 receptor) activates GNAL [SIGNOR; PMID 31160049]
- PTGER1 (Prostaglandin E2 receptor EP1 subtype) activates GNAL [SIGNOR; PMID 31160049]
- PTGER2 (Prostaglandin E2 receptor EP2 subtype) activates GNAL [SIGNOR; PMID 31160049]
- PTGER4 (Prostaglandin E2 receptor EP4 subtype) activates GNAL [SIGNOR; PMID 31160049]
- PTGFR (Prostaglandin F2-alpha receptor) activates GNAL [SIGNOR; PMID 31160049]
- PTGIR (Prostacyclin receptor) activates GNAL [SIGNOR; PMID 31160049]
- S1PR3 (Sphingosine 1-phosphate receptor 3) activates GNAL [SIGNOR; PMID 31160049]
- TACR1 (Substance-P receptor) activates GNAL [SIGNOR; PMID 31160049]
- TACR3 (Neuromedin-K receptor) activates GNAL [SIGNOR; PMID 31160049]
- UTS2R (Urotensin-2 receptor) activates GNAL [SIGNOR; PMID 31160049]
- Signalling regulators without a cited paper, each activates GNAL: CHRM1 [KEGG, Wang]; CHRM3, CHRM5, ESR1, ESR2, HTR5A [Wang]; SNRNP35 [KEGG]
- AR (Androgen receptor) regulates transcription of GNAL [HTRIdb; PMID 20610535]

Intercellular roles and location: intracellular, plasma membrane
SIGNOR pathways: Dopaminergic Synapse